A lipid-related gene of Macaca mulatta (LIPID MAPS Proteome Database).

KEGG pathways: Metabolic pathways; Primary bile acid biosynthesis; Steroid hormone biosynthesis
GO function: oxidoreductase activity (IEA)
GO process: androgen metabolic process (IEA); bile acid biosynthetic process (IEA); C21-steroid hormone metabolic process (IEA); cholesterol catabolic process (IEA); digestion (IEA)
GO component: cytosol (IEA); extracellular vesicular exosome (IEA)
Domains: Aldo/keto reductase; Aldo/keto reductase subgroup; Aldo/keto reductase, conserved site; NADP-dependent oxidoreductase domain

This is AKR1D1, aldo-keto reductase family 1, member D1 (delta 4-3-ketosteroid-5-beta-reductase) (Macaca mulatta).